A lipid-related gene of Rattus norvegicus (LIPID MAPS Proteome Database).

KEGG pathways: AMPK signaling pathway; Adipocytokine signaling pathway; Non-alcoholic fatty liver disease (NAFLD)
GO function: hormone binding (IBA); receptor activity (IBA)
GO process: adiponectin-activated signaling pathway (IBA); female pregnancy (IEP); heart development (IEP); negative regulation of cell growth (IMP); positive regulation of glucose import (IMP); response to nutrient (IEP)
GO component: integral component of membrane (IEA); plasma membrane (IBA)
Domains: AdipoR/Haemolysin-III-related

This is Adipor2, adiponectin receptor 2 (Rattus norvegicus).